CHUK-ERC1-IKBKB-IKBKG

Organism: Homo sapiens

Subunits:
Inhibitor of nuclear factor kappa-B kinase subunit alpha (CHUK, UniProt O15111), EC 2.7.11.10. Acts as part of the IKK complex in the conventional pathway of NF-kappa-B activation and phosphorylates inhibitors of NF-kappa-B thus leading to the dissociation of the inhibitor/NF- kappa-B complex and ultimately the degradation of the inhibitor. As part of the non-canonical pathway of NF-kappa-B activation, the MAP3K14-activated CHUK/IKKA homodimer phosphorylates NFKB2/p100 associated with RelB, inducing its proteolytic processing to NFKB2/p52 and the formation of NF-kappa-B RelB-p52 complexes. Also phosphorylates NCOA3. Phosphorylates 'Ser-10' of histone H3 at NF- kappa-B-regulated promoters during inflammatory responses triggered by cytokines
ELKS/Rab6-interacting/CAST family member 1 (ERC1, UniProt Q8IUD2). Regulatory subunit of the IKK complex. Probably recruits IkappaBalpha/NFKBIA to the complex. May be involved in the organization of the cytomatrix at the nerve terminals active zone (CAZ) which regulates neurotransmitter release. May be involved in vesicle trafficking at the CAZ. May be involved in Rab-6 regulated endosomes to Golgi transport
Inhibitor of nuclear factor kappa-B kinase subunit beta (IKBKB, UniProt O14920), EC 2.7.11.10. Acts as part of the IKK complex in the conventional pathway of NF-kappa-B activation and phosphorylates inhibitors of NF-kappa-B thus leading to the dissociation of the inhibitor/NF- kappa-B complex and ultimately the degradation of the inhibitor. Also phosphorylates NCOA3
NF-kappa-B essential modulator (IKBKG, UniProt Q9Y6K9). Regulatory subunit of the IKK core complex which phosphorylates inhibitors of NF-kappa-B thus leading to the dissociation of the inhibitor/NF-kappa-B complex and ultimately the degradation of the inhibitor. Its binding to scaffolding polyubiquitin seems to play a role in IKK activation by multiple signaling receptor pathways. However, the specific type of polyubiquitin recognized upon cell stimulation (either 'Lys-63'-linked or linear polyubiquitin) and its functional importance is reported conflictingly. Also considered to be a mediator for TAX activation of NF-kappa-B. Could be implicated in NF-kappa-B-mediated protection from cytokine toxicity. Essential for viral activation of IRF3. Involved in TLR3- and IFIH1-mediated antiviral innate response; this function requires 'Lys-27'-linked polyubiquitination.